Possible Homo sapiens genes, matched automatically to the figure's text: APC, PROC, DCLK1, ADGRL1, CLU, AKR1C4, GZMB, POLR3K, TCL1A, CD274, PDCD1, RPL17

Caption: Relationship between PD-1 signal and genomic mutation. Mutated neo-antigens are expressed on the surface of a cancer cell in response to genomic mutation and amplification of a cancer cell. Recognition of a neo-antigen as a foreign body by an antigen-presenting cell (APC) induces a T-cell response, and consequently the activated T cell releases interferon (IFN)-γ. A cancer cell that is exposed to IFN-γ expresses PD-L1, thereby establishing an acquired immune resistance. In this type of tumor microenvironment, a PD-1 pathway inhibitor should be effective; thus, genome-wide mutation analysis (i.e., mutanome analysis) of cancer cells using next-generation sequencing technology and diversity analysis of the T-cell repertoire (i.e., the immunome) have attracted attention as strategies for identification of predictive biomarkers. APC antigen-presenting cell
Paper: PD-1/PD-L1 blockade in cancer treatment: perspectives and issues. Junzo Hamanishi, et al. Int J Clin Oncol. 2016;21:462-473. PMC4901122, F2
Pathway figure: Relationship between PD-1 signal and genomic mutation
